The Melittin (Melittin) Family (TC 1.C.18)

Transporter Classification Database family. Class 1: Channels/Pores; subclass 1.C: Pore-Forming Toxins (Proteins and Peptides). Superfamily: Cecropin Superfamily. 4 transport systems.

1.C.18.1.1  Melittin major precursor (anion selective). Its bacteriocidal activity against Listeria and its cytotoxicity to animal cells have been studied (Wu et al. 2016). In zwitterionic membranes, melittin forms transmembrane toroidal homomeric pores supported by four to eight peptides. Its ability to diffuse freely in a 1,2-dimyristoyl-SN-glycero-3-phosphocholine membrane leads to dynamic pores of vaious diameters with varying molecularity containing from 4 to peptides/channel (Pino-Angeles and Lazaridis 2018).
  Example: Melittin major precursor of Apis mellifera [Insects]
  Substrates: water, molecule, polyelectrolyte macromolecule
  Protein: MELT (P01501) - Melittin - Apis mellifera (Honeybee) - 2 TMS - Secreted
  Structures: 1BH1, 2MLT, 2MW6, 3QRX, 6DST, 6O4M
  PMIDs: 6309516, 5592400, 5139482, 5139483, 10669014, 7076662, 2187536
  Pfam: PF01372

1.C.18.1.2  Melittin (Dwarf honey bee)
  Example: Melittin of Apis florea (P01504) [Insects]
  Substrates: water, molecule, polyelectrolyte macromolecule
  Protein: MELT (P01504) - Melittin - Apis florea (Dwarf honeybee) - 1 TMS - Secreted
  Pfam: PF01372

1.C.18.1.3  Ihmlt fusion protein [synthetic peptide] of 66 aas and 2 TMSs.
  Example: Ihmlt synthetic protein
  Protein: QGP71485 - Length:

1.C.18.1.4  Melittin-like peptide of 67 aas and 2 TMSs.
  Example: Melittin-like peptide of Polistes sp. HQL-2001
  Protein: CAC42164.1 - melittin - Polistes sp. HQL-2001 - 1 TMS